Reaction: NADPH + O2 + 17alpha-Hydroxyprogesterone <-> H+ + H2O + NADP+ + 11-Deoxycortisol (SABIO-RK)

Bos taurus: steroid 21-monooxygenase (EC 1.14.14.16), CYP21 (P00191). Source: Human Cytochrome P450 21A2, the Major Steroid 21-Hydroxylase: STRUCTURE OF THE ENZYME·PROGESTERONE SUBSTRATE COMPLEX AND RATE-LIMITING C-H BOND CLEAVAGE (PMID 25855791).
  17alpha-Hydroxyprogesterone + NADPH + O2 => NADP+ + H+ + H2O + 11-Deoxycortisol
Homo sapiens: steroid 21-monooxygenase (EC 1.14.14.16), CYP21A2 (P08686). Source: Human Cytochrome P450 21A2, the Major Steroid 21-Hydroxylase: STRUCTURE OF THE ENZYME·PROGESTERONE SUBSTRATE COMPLEX AND RATE-LIMITING C-H BOND CLEAVAGE (PMID 25855791).
  NADPH + 17alpha-Hydroxyprogesterone + O2 => 11-Deoxycortisol + H+ + H2O + NADP+
  NADPH + O2 + 17alpha-Hydroxyprogesterone => H+ + NADP+ + 11-Deoxycortisol + H2O